A biochemical reaction

[Equation]
tRNA guanine + 7-Aminomethyl-7-carbaguanine <=> tRNA 7-aminomethyl-7-carbaguanine + Guanine

[Compounds]
- Guanine (C00242, C5H5N5O)
- tRNA guanine (C01977, C10H14N5O8P(C5H8O6PR)n(C5H8O6PR)n)
- 7-Aminomethyl-7-carbaguanine (C16675, C7H9N5O)
- tRNA 7-aminomethyl-7-carbaguanine (C20446, C12H18N5O8P(C5H8O6PR)n(C5H8O6PR)n)

[Substrate-product pairs]
- Guanine / tRNA guanine (RC00063)
- 7-Aminomethyl-7-carbaguanine / tRNA 7-aminomethyl-7-carbaguanine (RC00063)

Name of this reaction: tRNA-guanosine34:7-aminomethyl-7-carbaguanine tRNA-D-ribosyltransferase
KEGG reaction R10209

[Enzymes]
- tRNA-guanosine34 preQ1 transglycosylase (EC 2.4.2.29)

[Orthologs]
- queuine tRNA-ribosyltransferase (tgt, K00773): E. coli tgt

[Cross-references]
- RHEA: 24107
